Organism: Leptospira biflexa serovar Patoc (strain Patoc 1 / Ames)

Member: D-alanine--D-alanine ligase, gene ddl (LBF_1808), UniProt B0S9U5, EC 6.3.2.4
  2 D-alanine + ATP = D-alanyl-D-alanine + ADP + phosphate + H(+) [RHEA:11224]
  Cofactors: Mg(2+), Mn(2+)
  Location: Cytoplasm
  Evidence for the pathway: by sequence model
Member: Phospho-N-acetylmuramoyl-pentapeptide-transferase, gene mraY (LBF_1706), UniProt B0S986, EC 2.7.8.13
  UDP-N-acetyl-alpha-D-muramoyl-L-alanyl-gamma-D-glutamyl-meso-2,6-diaminopimeloyl-D-alanyl-D-alanine + di-trans,octa-cis-undecaprenyl phosphate = di-trans,octa-cis-undecaprenyl diphospho-N-acetyl-alpha-D-muramoyl-L-alanyl-D-glutamyl-meso-2,6-diaminopimeloyl-D-alanyl-D-alanine + UMP [RHEA:28386]
  Cofactors: Mg(2+)
  Location: Cell inner membrane; Multi-pass membrane protein
  Evidence for the pathway: by sequence model

Pathway: peptidoglycan biosynthesis (cell wall biogenesis) in Leptospira biflexa serovar Patoc (strain Patoc 1 / Ames).
